Type: synthetic organic

Targets:
EP2 receptor [Ptger2] (agonist, full agonist; pKi 5.4; mouse; PMID 10746663)
EP3 receptor [PTGER3] (agonist, full agonist, selective; pEC50 5.6-6.7; human; PMID 22342278, 21323896)
EP3 receptor [Ptger3] (agonist, full agonist; pKi 7.8-8.1; mouse; EP3α isoform; PMID 10746663, 10479656)

Ligand: ONO-AE-248